A KEGG ortholog group

[Functional classification]
- KEGG Orthology (KO) > Brite Hierarchies > Protein families: metabolism > Lipopolysaccharide biosynthesis proteins
- Enzymes > 2. Transferases > 2.4  Glycosyltransferases > 2.4.1  Hexosyltransferases > 2.4.1.60  CDP-abequose:alpha-D-Man-(1->4)-alpha-L-Rha-(1->3)-alpha-D-Gal-PP-Und alpha-1,3-abequosyltransferase
- Lipopolysaccharide biosynthesis proteins > O-antigen repeat unit

This ortholog is O-antigen biosynthesis alpha-1,3-abequosyltransferase.
KEGG ortholog K13005
Symbol: rfbV, wbaV
EC: 2.4.1.60

[Cross-references]
- COG: COG0463
- GO: 0047600
- CAZy: GT2

[References]
- Liu D et al. Transferases of O-antigen biosynthesis in Salmonella enterica: dideoxyhexosyltransferases of groups B and C2 and acetyltransferase of group C2. J Bacteriol 177:4084-8 (1995) PMID:7541787
